EC 2.8.1.14: tRNA-5-taurinomethyluridine 2-sulfurtransferase

Reaction catalysed:
- 5-taurinomethyluridine(34) in tRNA + S-sulfanyl-L-cysteinyl-[protein] + AH2 + ATP = 5-taurinomethyl-2-thiouridine(34) in tRNA + L-cysteinyl-[protein] + A + AMP + diphosphate + H(+)
Comments:
- The enzyme, found in mitochondria, catalyzes formation of 5-taurinomethyl-2-thiouridine in the wobble position of mitochondrial tRNA(Gln), tRNA(Lys) and tRNA(Glu).
Class: Transferases (EC 2.-.-.-) > Transferring sulfur-containing groups (EC 2.8.-.-) > Sulfurtransferases (EC 2.8.1.-)
Rhea reactions: 5-taurinomethyluridine(34) in tRNA + S-sulfanyl-L-cysteinyl-[protein] + AH2 + ATP = 5-taurinomethyl-2-thiouridine(34) in tRNA + L-cysteinyl-[protein] + A + AMP + diphosphate + H(+) (RHEA:47040)

Swiss-Prot proteins (6 in 6 organisms):
- Danio rerio (Zebrafish) (Brachydanio rerio): trmu (Q503J2)
- Gallus gallus (Chicken): TRMU (Q5ZKW0)
- Homo sapiens (Human): TRMU (O75648)
- Mus musculus (Mouse): Trmu (Q9DAT5)
- Pongo abelii (Sumatran orangutan) (Pongo pygmaeus abelii): TRMU (Q5RB73)
- Rattus norvegicus (Rat): Trmu (B1WC37)
